EC 2.3.1.150: Salutaridinol 7-O-acetyltransferase (BRENDA)
Synonyms: Acetyl-CoA:salutaridinol-7-O-acetyltransferase, Acetyltransferase, salutaridinol 7-O-, SalAT, salutaridine 7-O-acetyltransferase, salutaridinol 7-O-acetyltransferase
BRENDA pathways: morphine biosynthesis
KEGG pathways: Biosynthesis of secondary metabolites; Isoquinoline alkaloid biosynthesis
MetaCyc pathways: morphine biosynthesis

Lenz, R.; Zenk, M.H. Acetyl coenzyme A:salutaridinol-7-O-acetyltransferase from Papaver somniferum plant cell cultures (1995), J. Biol. Chem., 270, 31091-31096.
Organisms: no activity in Papaver rhoeas, Papaver bracteatum, Papaver somniferum
Protein: cell cultures [no activity in Papaver rhoeas]
Natural substrates and products: Acetyl-CoA + salutaridinol -> ? (the enzyme catalyzes the formation of thebaine in morphine biosynthesis) [Papaver somniferum]
Substrates and products: Acetyl-CoA + nudaurine -> ? [Papaver somniferum]; acetyl-CoA + salutaridinol -> CoA + 7-O-acetylsalutaridinol [Papaver somniferum, Papaver bracteatum]; n-Hexanoyl-CoA + salutaridinol -> ? [Papaver somniferum]; n-Propionyl-CoA + salutaridinol -> ? [Papaver somniferum]
Inhibitors (-): 1,10-phenanthroline (0.1 mM, 56% inhibition) [Papaver somniferum]; 8-hydroxyquinoline (0.1 mM, 85% inhibition) [Papaver somniferum]; Cd2+ (1 mM, strong) [Papaver somniferum]; codeinone (0.5 mM, 55% inhibition) [Papaver somniferum]; Cu2+ (1 mM, strong) [Papaver somniferum]; Diethyldithiocarbamic acid sodium salt (0.05 mM, 87% inhibition) [Papaver somniferum]; NEM (weak) [Papaver somniferum]; p-chloromercuribenzoate (weak) [Papaver somniferum]; salutaridine (0.5 mM, 74% inhibition) [Papaver somniferum]; thebaine (0.5 mM, 76% inhibition) [Papaver somniferum]; Zn2+ (1 mM, strong) [Papaver somniferum]
KM: 0.007 mM for salutaridinol [Papaver somniferum]; 0.046 mM for acetyl-CoA [Papaver somniferum]; 0.068 mM for n-propionyl-CoA [Papaver somniferum]; 0.093 mM for n-hexanoyl-CoA [Papaver somniferum]
Source tissue: cell culture [Papaver somniferum]; cell suspension culture [Papaver bracteatum]; leaf [Papaver somniferum]; plant capsule [Papaver somniferum]; root [Papaver somniferum]; shoot [Papaver somniferum]
Subunits: 1 * 50000, SDS-PAGE [Papaver somniferum]
Molecular weight: 50000 Da (1 * 50000, SDS-PAGE) [Papaver somniferum]
pH optimum: 6-9 [Papaver somniferum]
Temperature optimum: 47 °C [Papaver somniferum]

Lenz, R.; Zenk, M.H. Closure of the oxide bridge in morphine biosynthesis (1994), Tetrahedron Lett., 35, 3897-3900.
Organisms: Papaver sp.
Natural substrates and products: Acetyl-CoA + salutaridinol -> ? (the enzyme is involved in the biosynthetic pathway from L-Tyr to morphine)
Substrates and products: acetyl-CoA + salutaridinol -> CoA + 7-O-acetylsalutaridinol (product: at higher pH values, the product 7-O-acetylsalutaridinol, spontaneously closes the 4-5 oxide bridge by allylic elimination to form the morphine precursor thebaine); 7-epi-salutaridinol is inactive as substrate
Source tissue: cell suspension culture
pH optimum: 7-9
Temperature optimum: 47 °C

Weid, M.; Ziegler, J.; Kutchan, T.M. The roles of latex and the vascular bundle in morphine biosynthesis in the opium poppy, Papaver somniferum (2004), Proc. Natl. Acad. Sci. USA, 101, 13957-13962.
Organisms: Papaver somniferum
Natural substrates and products: acetyl-CoA + salutaridinol -> CoA + 7-O-acetylsalutaridinol (involved in morphine biosynthesis)
Substrates and products: acetyl-CoA + salutaridinol -> CoA + 7-O-acetylsalutaridinol
Source tissue: plant capsule; stele (in developing root tips); stem
Names used: SalAT

Facchini, P.J.; Park, S.U. Developmental and inducible accumulation of gene transcripts involved in alkaloid biosynthesis in opium poppy (2003), Phytochemistry, 64, 177-186.
Organisms: Papaver somniferum
Natural substrates and products: acetyl-CoA + salutaridinol -> CoA + 7-O-acetylsalutaridinol (involved in morphine biosynthesis)
Substrates and products: acetyl-CoA + salutaridinol -> CoA + 7-O-acetylsalutaridinol
Activators (+): increased enzyme level after treatment with extracts from Botrytis sp.
Source tissue: flower (high enzyme level); leaf (variable enzyme level); root (variable enzyme level); seedling (increasing enzyme level in developing seedlings); stem (high enzyme level)

Grothe, T.; Lenz, R.; Kutchan, T.M. Molecular characterization of the salutaridinol 7-O-acetyltransferase involved in morphine biosynthesis in opium poppy Papaver somniferum (2001), J. Biol. Chem., 276, 30717-30723.
Organisms: Papaver somniferum
Protein: SALAT (Q94FT4)
Natural substrates and products: acetyl-CoA + salutaridinol -> CoA + 7-O-acetylsalutaridinol (involved in morphine biosynthesis)
Substrates and products: acetyl-CoA + nudaurine -> CoA + O-acetylnudaurine; acetyl-CoA + salutaridinol -> CoA + 7-O-acetylsalutaridinol
KM: 0.009 mM for salutaridinol; 0.023 mM for nudaurine; 0.054 mM for acetyl-CoA (with salutaridinol as substrate); 0.106 mM for acetyl-CoA (with nudaurine as substrate)
kcat: 3.3 s-1 for nudaurine; 4.4 s-1 for salutaridinol
Subunits: x * 52600, calculated from the deduced amino acid sequence
Molecular weight: 52600 Da (x * 52600, calculated from the deduced amino acid sequence)
pH optimum: 7-9
Temperature optimum: 47 °C
Cloning: expressed as His-tag fusion protein in Sf9 insect cells
Purification: purification from host organism and recombinant protein using His-tag
Application: synthesis (potential application in biotechnological production of morphine alkaloids)

Samanani, N.; Alcantara, J.; Bourgault, R.; Zulak, K.G.; Facchini, P.J. The role of phloem sieve elements and laticifers in the biosynthesis and accumulation of alkaloids in opium poppy (2006), Plant J., 47, 547-563.
Organisms: Papaver somniferum
Protein: SALAT (Q94FT4)
Source tissue: phloem (enzyme protein is restricted to sieve elements of the phloem adjacent or proximal to laticifers. Corresponding gene transcripts are found in the companion cell paired with each sieve element); seed (abundance of enzyme increases rapidly between 1 and 3 days of seed germination)

Allen, R.S.; Miller, J.A.; Chitty, J.A.; Fist, A.J.; Gerlach, W.L.; Larkin, P.J. Metabolic engineering of morphinan alkaloids by over-expression and RNAi suppression of salutaridinol 7-O-acetyltransferase in opium poppy (2008), Plant Biotechnol. J., 6, 22-30.
Organisms: Papaver somniferum
Protein: opium poppy plants, 21 transgenic SalAT over-expression lines are produced
Substrates and products: salutaridinol + acetyl-CoA -> salutaridinol-7-O-acetate + CoA (morphinan pathway)
Source tissue: fruit capsule; seed; stem
Cloning: Agrobacterium-mediated transfection of Papaver somniferum with the salutaridinol 7-O-acetyltransferase gene, 21 transgenic opium poppy plants over-expressing SalAT are analysed in three separate glasshouse trials, suppression of SalAT by RNAi, SalAT involved in alkaloid accumulation
Application: biotechnology (increases in pharmaceutical alkaloid content of potential economic significance have been achieved, RNAi suppression is a powerful way to obtain products that poppy does not normally accumulate)
Names used: SalAT; salutaridinol 7-O-acetyltransferase

Kempe, K.; Higashi, Y.; Frick, S.; Sabarna, K.; Kutchan, T.M. RNAi suppression of the morphine biosynthetic gene salAT and evidence of association of pathway enzymes (2009), Phytochemistry, 70, 579-589.
Organisms: Papaver somniferum
Protein: SALAT (Q94FT4)
Natural substrates and products: yeast two-hybrid and co-immunoprecipitation analyses indicate an interaction between salutaridine reductase and SalAT, which suggest the occurrence of an enzyme complex
Function: malfunction (RNA interference of salAT leads to accumulation of the intermediate compounds, salutaridine and salutaridinol. SalAT transcript is shown by quantitative PCR to be diminished, while salutaridine reductase transcript levels remains unaffected); physiological function (yeast two-hybrid and co-immunoprecipitation analyses indicate an interaction between salutaridine reductase and SalAT, which suggest the occurrence of an enzyme complex)
Cloning: expressed in Escherichia coli as a His-tagged fusion protein
Purification: using affinity chromatography and gel filtration
Names used: SalAT; salutaridinol 7-O-acetyltransferase

Wijekoon, C.P.; Facchini, P.J. Systematic knockdown of morphine pathway enzymes in opium poppy using virus-induced gene silencing (2012), Plant J., 69, 1052-1063.
Organisms: Papaver somniferum
Natural substrates and products: acetyl-CoA + salutaridinol -> CoA + 7-O-acetylsalutaridinol
Cofactors: acetyl-CoA (dependent on)
Function: malfunction (silencing of the gene encoding SalAT results in the accumulation of salutaridine, which is not the corresponding enzymatic substrate. Reduction of SalAt transcript and protein levels results in an increase in salutaridine, i.e. an approximately 20-fold increase compared with controls, and a concomitant decrease in thebaine levels. Codeine and morphine accumulation are also significantly reduced); metabolism (SalAT is involved in the benzylisoquinoline alkaloid biosynthesis in opium poppy from (R)-reticuline to morphine, pathway overview)
Variants: specific gene silencing of the enzymes involved in alkaloid biosynthesis in opium poppy using virus-induced gene silencing, VIGS, and Agrobacterium tumefaciens transfection
Cloning: real-time quantitative PCR expression analysis
Names used: SalAT; salutaridine 7-O-acetyltransferase

Fossati, E.; Narcross, L.; Ekins, A.; Falgueyret, J.P.; Martin, V.J. Synthesis of morphinan alkaloids in Saccharomyces cerevisiae (2015), PLoS ONE, 10, e0124459.
Organisms: Papaver somniferum
Protein: SALAT (Q94FT4)
Application: synthesis (coexpression of Papaver somniferum enzymes salutaridine synthase, salutaridine reductase and salutaridinol in Saccharomyces cerevisiae allows for productive spontaneous rearrangement of salutaridinol-7-O-acetate and synthesis of thebaine from (R)-reticuline. A 7-gene pathway for the production of codeine and morphine from (R)-reticuline can be established. Yeast cell feeding assays using (R)-reticuline, salutaridine or codeine as substrates show that all enzymes are functionally coexpressed and that activity of salutaridine reductase and codeine-O-demethylase likely limit flux to morphine synthesis)

Fossati, E.; Narcross, L.; Ekins, A.; Falgueyret, J.P.; Martin, V.J. Synthesis of morphinan alkaloids in Saccharomyces cerevisiae (2015), PLoS ONE, 10, e0124459 .
Organisms: Papaver somniferum
Protein: SALAT (Q94FT4)
Substrates and products: acetyl-CoA + salutaridinol -> CoA + 7-O-acetylsalutaridinol
Cloning: salutaridine synthase (PsSAS), salutaridine reductase (PsSAR) and salutaridinol acetyltransferase (PsSAT) are functionally coexpressed in Saccharomyces cerevisiae and optimization of the pH conditions allowed for productive spontaneous rearrangement of salutaridinol-7-O-acetate and synthesis of thebaine from (R)-reticuline. A 7-gene pathway for the production of codeine and morphine from (R)-reticuline is reconstituted. Yeast cell feeding assays using (R)-reticuline, salutaridine or codeine as substrates show that all enzymes are functionally coexpressed in yeast and that activity of salutaridine reductase and codeine-O-demethylase likely limit flux to morphine synthesis. The results of this study describe a significant advance for the synthesis of morphinans in Saccharomyces cerevisiae and pave the way for their complete synthesis in recombinant microbes
Names used: PsSAT

Madani, H.; Hosseini, B.; Karimzadeh, G.; Rahimi, A. Enhanced thebaine and noscapine production and modulated gene expression of tyrosine/dopa decarboxylase and salutaridinol 7-O-acetyltransferase genes in induced autotetraploid seedlings of Papaver bracteatum Lindl (2019), Acta Physiol. Plant., 41, 194 .
Organisms: Papaver bracteatum, Papaver bracteatum Lindl
Expression: up-regulated (expression of salutaridinol 7-O-acetyltransferase and of tyrosine/dopa decarboxylase is increased in tetraploid plants as compared with their diploid counterparts) [Papaver bracteatum]
Source tissue: seedling (induced tetraploid seedling) [Papaver bracteatum]